MNXR129998: 20alpha-hydroxysteroid dehydrogenase

Reaction: 3beta-Hydroxypregn-5-en-20-ol + NADP(+) = pregnenolone + NADPH
Not balanced or not checked.
EC numbers: 1.1.1.149 (20alpha-hydroxysteroid dehydrogenase)

The same reaction in each source database:
- SABIO-RK 10741: H+ + NADPH + Pregnenolone = NADP+ + 3beta-Hydroxypregn-5-en-20-ol
